Progabide
Organism: Homo sapiens

Receptors in cell-cell communication lists:
GABBR1 (Gamma-aminobutyric acid type B receptor subunit 1): listed by MetaLinksDB; metabolite binding; score 800; score 818; metabolite activation
GABRA1 (Gamma-aminobutyric acid receptor subunit alpha-1): listed by MetaLinksDB; metabolite activation; score 800; score 816